Proposed model for glutamate-mediated hormone antagonism, proline synthesis, and redox modulation under drought and/or glutamate treatment
Characterization of Glutamate-Mediated Hormonal Regulatory Pathway of the Drought Responses in Relation to Proline Metabolism in Brassica napus L. Van Hien La, et al. Plants (Basel). 2020 Apr;9(4):512. PMC7237994, F8

Proposed model for glutamate-mediated hormone antagonism, proline synthesis, and redox modulation under drought and/or glutamate treatment. Black arrows represent the ABA-dependent pathway of response to drought, and green arrows represent the glutamate-mediated SA pathway under drought. Red or blue arrows indicate the decrease or increase of redox potential. The thickness of the arrow expresses the strength of induced or depressed response.

Candidate Homo sapiens genes, from OCR of the figure and alias matching: NPR1
